KRT33A (Homo sapiens): relations recorded in Comparative Toxicogenomics Database
Gene-to-gene relations here were derived automatically, often by joining two papers through a shared chemical. They need not mean that one gene acts on the other.

KRT33A is affected by CGP 52608 [PMID 28238834]; Resveratrol [PMID 23557933]; aflatoxin B1 [PMID 27153756]; benzo[a]pyrene [PMID 22316170, 27901495]; benzo[e]pyrene [PMID 30157460]; copper(II) sulfate [PMID 19549813]; methapyrilene [PMID 30157460]; rotenone [PMID 29955902].
KRT33A is in a complex with RORA.